EC 3.5.1.23: ceramidase (BRENDA) (part 1 of 10)
Reaction: a ceramide + H2O = a carboxylate + sphingosine
Class: Hydrolases > Acting on carbon-nitrogen bonds, other than peptide bonds > In linear amides
Synonyms: (dihydro)ceramidase, AC, aCDase, ACER, ACER-2, ACER1, ACER2, ACER3, acid ceramidase, acylsphingosine deacylase, alkaline ceramidase, alkaline ceramidase 1, alkaline ceramidase 2, alkaline ceramidase 3, alkCDase, alkCDase-1, alkCDase-2, ASAH-1, ASAH1, ASAH2, ASAH3, AsahA, AtACER, CBCDase, CDase, CDase II, CER2, ceramidase, Dacer, Drosophila alkaline ceramidase, glycosphingolipid ceramide deacylase, Golgi alkaline ceramidase, haCER1, LsnCer, maCER1, mt-CDase, N-acylsphingosine amidohydrolase, N-acylsphingosine amidohydrolase 2, N-acylsphingosine amidohydrolase-1, N-acylsphingosine deacylase, N-CDase, nCDase, neutral CDase, neutral ceramidase, neutral ceramidase 2, OsCDase, PaCD, PaCDase, pan-ceramidase, PHP32, phytoalkaline ceramidase, phytoCDase, Putative 32 KDA heart protein, SCDase, sphingolipid ceramide N-deacylase, Tncer, TOD1, turgor regulation defect 1, Ydc1p, yeast dihydroceramidase 1, yeast phyto-ceramidase 1, Ypc1p, znCD
BRENDA pathways: sphingosine metabolism
KEGG pathways: Sphingolipid metabolism
MetaCyc pathways: ceramide and sphingolipid recycling and degradation (yeast); ceramide degradation (generic); ceramide degradation by alpha-oxidation; sphingosine and sphingosine-1-phosphate metabolism

Protein in Homo sapiens: studied in [Levade 1995, Bernardo 1995, Linke 1999, Romiti 2000, He 2003, Elojeimy 2006, Chavez 2005, Monick 2004, Duan 2007b, Park 2006, Ohlsson 2007, Saad 2007, Kim 2008, Shtraizent 2008, Lucki 2009, Sun 2009, Mahdy 2009, Claus 2009, Liu 2009, Eliyahu 2010, Hu 2010, Sun 2010, O’Neill 2011, Park 2010, Beckham 2012]; studied in [Jenkins 2011, Draper 2011]; ASAH2 (Q9NR71) (N-CDase) [Hwang 2005]; ASAH2 (Q9NR71) [Galadari 2006, Ito 2014, Bhabak 2013b, Coant 2019, Sakamoto 2018, Malinina 2015, Airola 2015]; ACER2 (Q5QJU3) [Xu 2006]; ACER2 (Q5QJU3) (five isozymes: acid, neutral, phytoalkaline, and alkaline-1 and -2 isozymes) [Houben 2006]; ASAH1 (Q13510), ACER1 (Q8TDN7) (ASAH1 (Q13510): precursor) [Sun 2008]; ACER2 (Q5QJU3), ACER1 (Q8TDN7), ASAH2 (Q9NR71), ACER3 (Q9NUN7) [Mao 2008]; five isozymes: acid ceramidase, neutral ceramidase, and three alkaline ceramidases ACER1, ACER2, and ACER3 [Xu 2010]; ACER1-3 [Mao 2010]; ASAH1 (Q13510), ACER1 (Q8TDN7), ASAH2 (Q9NR71) (ASAH1 (Q13510): acid ceramidase ASAH1; ACER1 (Q8TDN7): alkaline ceramidase ASAH3; ASAH2 (Q9NR71): neutral ceramidase ASAH2) [Canals 2011]; ASAH1 (Q13510) (ASAH1 (Q13510): gene ASAH1) [Lucki 2012a]; ASAH1 (Q13510) [Pizzirani 2015, Morad 2013, Cheng 2013, Alves 2013, Beckham 2013, Realini 2013, Azuma 2018, Bai 2018, Baduva 2019, Ferraz 2016, Ordonez 2019, Tan 2019, Leclerc 2019, Doan 2017]; ASAH1 (Q13510), ASAH2 (Q9NR71) [Bhabak 2012a, Bhabak 2012b, Bhabak 2013a]; ASAH1 (Q13510) (gene ASAH1) [Camacho 2013, Lucki 2012b]; ACER3 (Q9NUN7) [Gebai 2018, Vasiliauskaite-Brooks 2018]; ADIPOR2 (Q86V24) [Vasiliauskaite-Brooks 2017]
Reaction and mechanism in Homo sapiens: a ceramide + H2O = a carboxylate + sphingosine (the enzyme has a catalytic residue Ser354 within a very highly conserved hexapeptide sequence GDVSPN in the middle of a larger conserved sequence, namely NXGDVSPNXXGP/XXC, catalytic mechanism) [Galadari 2006]; a ceramide + H2O = a carboxylate + sphingosine (neutral CDase contains a zinc ion in the active site that functions as a catalytic center, and the hydrolysis of the N-acyl linkage in ceramide proceeds through a mechanism that is similar to that described for zinc-dependent carboxypeptidase, reaction mechanism, overview) [Ito 2014]
Natural substrates and products in Homo sapiens: critical role of AC in the regulation of sphingolipid metabolism [He 2003]; D-erythro-myristoyl-sphingosine + H2O -> myristate + sphingosine [Xu 2006]; D-erythro-oleoyl-sphingosine + H2O -> oleate + sphingosine [Xu 2006]; D-erythro-palmitoyl-sphingosine + H2O -> palmitate + sphingosine [Xu 2006]; D-erythro-tetracosanoyl-sphingosine + H2O -> tetracosanoate + sphingosine (i.e. D-e-C24:0-ceramide) [Xu 2006]; CER2 catalyzes the hydrolysis of ceramides derived from both the de novo and sphingomyelin breakdown pathways, Golgi alkaline ceramidase regulates cell proliferation and survival by controlling levels of sphingosine and sphingosine 1-phosphate [Xu 2006]; cooperative prosurvival activity by MAP kinases ERK and Akt in human alveolar macrophages is dependent on high levels of acid ceramidase activity, overview, blocking of acid ceramidase but not sphingosine kinase activity in alveolar macrophages leads to decreased ERK and Akt activity and induction of cell death, sphingosine and L-threo-dihydrosphingosine reverse the antisurvival effects of acid ceramidase inhibition in alveolar macrophages [Monick 2004]; acidic and alkaline isozyme activities increase with keratinocyte differentiation, while the activities of phytoalkaline and neutral isozymes decrease, overview [Houben 2006]; acid ceramidase plays a critical role in the regulation of ceramide and sphingosine metabolism [Park 2006]; neutral ceramidase plays a major role in ceramide metabolism in the human gut [Ohlsson 2007]; ASAH1 hydrolyzes ceramides and regulates neuronal development, and its deficiency often results in mental retardation. Results of linkage disequilibrium and polymorphism analyses suggest that a particular group of haplotypes in ASAH1 represents a signature of recent positive Darwinian selection [Kim 2008]; ceramide + H2O -> sphingosine + fatty acid [Mao 2008, Liu 2009, Mao 2010, Hu 2010, O’Neill 2011, Jenkins 2011, Draper 2011, Lucki 2012a]; ceramidase catalyzes the hydrolysis of ceramide into sphingosine and a free fatty acid [Lucki 2009]; ceramidase catalyzes the hydrolysis of ceramide to form sphingosine [Sun 2009]; acid ceramidase deacylates ceramide and yields sphingosine [Mahdy 2009]; ceramide + H2O -> sphingosine + fatty acid (for ceramide clearance, ceramidases hydrolyze the N-acyl fatty acid, yielding in the generation of sphingosine) [Claus 2009]; N-oleoyl-D-erythro-ceramide + H2O -> oleate + D-erythro-sphingosine (common substrate in erythrocytes) [Xu 2010]
Natural substrates and products in Homo sapiens: dihydroceramide + H2O -> dihydrosphingosine + fatty acid [Mao 2010, Hu 2010]; ACER3 can catalyze the hydrolysis of unsaturated long-chain dihydroceramides as efficiently as unsaturated long-chain ceramides. ACER1 and ACER2, the homologues of ACER3, also catalyzed the hydrolysis of certain dihydroceramide species to generate dihydrosphingosine [Mao 2010]; phytoceramide + H2O -> phytosphingosine + fatty acid [Hu 2010]; C12:0-ceramide + H2O -> laurate + sphingosine [Sun 2010]; C14:0-ceramide + H2O -> myristate + sphingosine [Sun 2010]; C16:0-ceramide + H2O -> palmitate + sphingosine [Sun 2010]; C18:0-ceramide + H2O -> stearate + sphingosine [Sun 2010]; C18:1-ceramide + H2O -> oleate + sphingosine [Sun 2010]; C20:0-ceramide + H2O -> eicosanoic acid + sphingosine [Sun 2010]; C20:1-ceramide + H2O -> C20:1 fatty acid + sphingosine [Sun 2010]; C24:0-ceramide + H2O -> C24:0 fatty acid + sphingosine [Sun 2010]; C6:0-ceramide + H2O -> hexanoate + sphingosine [Sun 2010]; D-erythro-C24:1-ceramide + H2O -> C24:1 fatty acid + D-erythro-sphingosine [Sun 2010]; only the natural D-erythro-ceramide isomer is used as substrate of the four stereoisomers of ceramide. Dihydroceramide or phytoceramide forms, shortening the length of the alkyl backbone, methylation of the primary or secondary hydroxyl groups results in reduction or loss of the neutral ceramidase activity [Canals 2011]; short acyl-chain ceramides (i.e. C16 acyl chain) are poor substrates for acid ceramidase [Canals 2011]; ceramide + H2O <=> sphingosine + fatty acid [Park 2010]; N-lauroylsphingosine + H2O -> laurate + sphingosine [Park 2010]; ceramide + H2O -> carboxylate + sphingosine [Lucki 2012a]; N-acylsphingosine + H2O -> carboxylate + sphingosine (the carboxylate is a fatty acid) [Pizzirani 2015, Realini 2013]; acid ceramidase catalyzes the hydrolysis of ceramide to constituent sphingoid base, sphingosine, and fatty acid [Morad 2013]; the N-acyl moiety of ceramide is cleaved by ceramidases to form the lysolipid sphingosine that undergoes further phosphorylation to sphingosine-1-phosphate [Bhabak 2013b]; ceramide + H2O -> sphingosine + a fatty acid [Baduva 2019]; ceramide + H2O -> fatty acid + sphingosine [Vasiliauskaite-Brooks 2017, Malinina 2015]
Substrates and products in Homo sapiens: ceramide + H2O -> sphingosine + fatty acid [Levade 1995, Claus 2009]; N-acetylsphingosine + H2O -> acetic acid + sphingosine [Bernardo 1995]; N-hexanoylsphingosine + H2O -> hexanoic acid + sphingosine [Bernardo 1995]; N-lauroylsphingosine + H2O -> lauric acid + sphingosine [Bernardo 1995]; N-octanoylsphinganine + H2O -> octanoic acid + sphingosine [Bernardo 1995]; N-octanoylsphingosine + H2O -> octanoic acid + sphingosine [Bernardo 1995]; N-oleoylsphingosine + H2O -> oleic acid + sphingosine [Bernardo 1995]; N-palmitoylsphinganine + H2O -> palmitic acid + sphinganine [Bernardo 1995]; N-stearoylsphinganine + H2O -> stearic acid + sphinganine [Bernardo 1995]; N-acylsphingosine + H2O <=> a carboxylate + sphingosine (AC catalyzes the hydrolysis of ceramide to sphingosine and fatty acid) [He 2003]; N-lauroylsphingosine + H2O <=> lauric acid + sphingosine (optimal substrate, AC also efficiently catalyzes ceramide synthesis) [He 2003]; 4-nitrobenzo-2-oxa-1,3-diazole-C12-ceramide + H2O -> 4-nitrobenzo-2-oxa-1,3-diazole-dodecanoic acid + ceramide [Hwang 2005, Galadari 2006, Houben 2006]; D-erythro-4-nitrobenzo-2-oxa-1,3-diazole-C12-ceramide + H2O -> D-erythro-4-nitrobenzo-2-oxa-1,3-diazole-dodecanoic acid + ceramide [Galadari 2006]; D-erythro-C12-4-nitrobenzo-2-oxa-1,3-diazole-ceramide + H2O -> D-erythro-sphingosine + ? [Galadari 2006]; palmitoyl-sphingosine + H2O <=> palmitate + sphingosine [Galadari 2006]; diacylglycerol assay, i.e. ceramide:DAG assay [Chavez 2005]; N-octanoylsphingosine + H2O <=> octanoic acid + sphingosine [Ohlsson 2007]; N-oleoylsphingosine + H2O <=> oleic acid + sphingosine [Ohlsson 2007]; N-palmitoylsphingosine + H2O <=> palmitic acid + sphingosine [Ohlsson 2007]; N-oleoyl-D-erythro-ceramide + H2O -> oleate + D-erythro-sphingosine (i.e. D-e-C18:1-ceramide, common substrate in erythrocytes) [Xu 2010]; N-[12-[(7-nitro-2-1,3-benzoxadiazol-4-yl)amino]lauroyl]-phytosphingosine + H2O -> N-12-[(7-nitro-2-1,3-benzoxadiazol-4-yl)amino]laurate + phytosphingosine (i.e. D-ribo-C12-NBD-phytoceramide) [Xu 2010]; 11-eicosenoyl-ceramide + H2O -> sphingosine + 11-eicosenoic acid [Hu 2010]; 11-eicosenoyl-dihydroceramide + H2O -> dihydrosphingosine + 11-eicosenoic acid [Hu 2010]; 11-eicosenoyl-phytoceramide + H2O -> phytosphingosine + 11-eicosenoic acid [Hu 2010]; ACER3 hydrolyzes C18:1-, C20:1-, C20:4-ceramides, C18:1-, C20:1-, C20:4-dihydroceramides, and C18:1-, C20:1-, C20:4-phytoceramides in vitro [Hu 2010]; N-arachidonoyl-ceramide + H2O -> sphingosine + arachidonate [Hu 2010]
Substrates and products in Homo sapiens: N-arachidonoyl-dihydroceramide + H2O -> dihydrosphingosine + arachidonate [Hu 2010]; N-arachidonoyl-phytoceramide + H2O -> phytosphingosine + arachidonate [Hu 2010]; N-oleoyl-ceramide + H2O -> sphingosine + oleate [Hu 2010]; N-oleoyl-dihydroceramide + H2O -> dihydrosphingosine + oleate [Hu 2010]; N-oleoyl-phytoceramide + H2O -> phytosphingosine + oleate [Hu 2010]; C24:1-ceramide + H2O -> C24:1 fatty acid + sphingosine [Sun 2010]; ACER2 shows a broader substrate specificity catalyzing the hydrolysis of various ceramides. The luminal ACER2 N-terminal tail, comprising 36 amino acid residues, is important for ACER2 activity, but the terminal 13 amino acid residues are not required for its activity [Sun 2010]; N-((2S,3R)-1,3-dihydroxy-5-((2-oxo-2H-chromen-7-yl)oxy)pentan-2-yl)palmitamide + H2O -> palmitate + 2-amino-2,4-dideoxy-5-O-(2-oxo-2H-chromen-7-yl)-D-erythro-pentitol [Draper 2011]; (2R,3Z)-2-([(2E)-1-hydroxy-12-[(7-nitro-2,1,3-benzoxadiazol-4-yl)amino]dodec-2-en-1-yl]amino)heptadec-3-ene-1,3-diol + H2O => ? (9.9% hydrolysis) [Bhabak 2012a]; design and synthesis of a set of fluorescently labeled ceramides as substrates for acid and neutral ceramidases, overview. Although both the dyes, (acyl-(4-nitro-2,1,3-benzoxadiazol-7-yl)aminoethyl)-ceramide and acyl-Nile red-ceramide do not have any noticeable preference for the substitution at acyl or sphingosine part in ceramide towards hydrolysis by acid ceramidase, the ceramides with acyl-substituted NBD and Sph-substituted NR dyes have been found to be a better substrate for neutral ceramidase [Bhabak 2012a]; N-[(2S,3R,4E)-1,3-dihydroxy-14-[(7-nitro-2,1,3-benzoxadiazol-4-yl)amino]tetradec-4-en-2-yl]hexadecanamide + H2O => ? (5.6% hydrolysis) [Bhabak 2012a]; N-[(2S,3R,4E)-1,3-dihydroxy-14-[(7-nitro-2,1,3-benzoxadiazol-4-yl)amino]tetradec-4-en-2-yl]hexadecanamide + H2O => ? (6.2% hydrolysis) [Bhabak 2012a]; N-[(2S,3R,4E)-1,3-dihydroxynonadec-4-en-2-yl]-12-[[9-(ethylamino)-5-oxo-5H-benzo[a]phenoxazin-2-yl]oxy]dodecanamide + H2O => ? (6.1% hydrolysis) [Bhabak 2012a]; N-[(2S,3R,4E)-1,3-dihydroxynonadec-4-en-2-yl]-12-[[9-(ethylamino)-5-oxo-5H-benzo[a]phenoxazin-2-yl]oxy]dodecanamide + H2O => ? (63.3% hydrolysis) [Bhabak 2012a]; N-[(2S,3R,4E)-13-[[9-(ethylamino)-5-oxo-5H-benzo[a]phenoxazin-2-yl]oxy]-1,3-dihydroxytridec-4-en-2-yl]hexadecanamide + H2O => ? (3.9% hydrolysis) [Bhabak 2012a]; N-[(2S,3R,4E)-13-[[9-(ethylamino)-5-oxo-5H-benzo[a]phenoxazin-2-yl]oxy]-1,3-dihydroxytridec-4-en-2-yl]hexadecanamide + H2O => ? (6.3% hydrolysis) [Bhabak 2012a]
Substrates and products in Homo sapiens: 11-[[9-(diethylamino)-5-oxo-5H-benzo[a]phenoxazin-2-yl]oxy]-N-[(2S,3R,4E)-1,3-dihydroxy-7-[(7-nitro-2,1,3-benzoxadiazol-4-yl)amino]hept-4-en-2-yl]undecanamide + H2O => ? [Bhabak 2013b]; N-[(2S,3R,4E)-7-[[9-(diethylamino)-5-oxo-5H-benzo[a]phenoxazin-3-yl]oxy]-1,3-dihydroxyhept-4-en-2-yl]-11-[(7-nitro-2,1,3-benzoxadiazol-4-yl)amino]undecanamide + H2O => ? (fluorescently labelled ceramide analogue, 4.0% hydrolýsis) [Bhabak 2013b]; N-hexanoyl-sphingosine + H2O -> hexanoate + sphingosine [Cheng 2013]; the enzyme directly interacts with and binds steroidogenic factor 1, interaction site analysis, overview [Lucki 2012b]; N-[12-[(7-nitro-2-1,3-benzoxadiazol-4-yl)amino]dodecanoyl]D-erythro-sphingosine + H2O -> N-[12-[(7-nitro-2-1,3-benzoxadiazol-4-yl)amino]dodecanoate] + D-erythro-sphingosine (substrate C12-NBD ceramide) [Sakamoto 2018]; ceramide + H2O ceramide in anionic liposomes. The negatively charged liposomes consisted of 25% mole bis(monoacylglycero)phosphate, 45% 1,2-dimyristoyl-sn-glycero-3-phosphocholine, 20% cholesterol, and 10% 12:0 ceramide; products: (not stated) [Gebai 2018]; the enzyme performs autocatalysis. Substrate modeling suggests distinct catalytic mechanisms for substrate hydrolysis versus autocleavage; products: (not stated) [Gebai 2018]; N-oleoyl-D-sphingosine + H2O -> oleate + sphingosine [Vasiliauskaite-Brooks 2018]; C18-ceramide + H2O -> stearate + sphingosine (preferred substrate, fluorescent C18 ceramide in detergent micelles) [Vasiliauskaite-Brooks 2017]; C24-ceramide + H2O -> lignocerate + sphingosine [Vasiliauskaite-Brooks 2017]; C6-ceramide + H2O -> hexanoate + sphingosine [Vasiliauskaite-Brooks 2017]; ADIPOR2 may have a preference for C18 ceramide substrate, but can also hydrolyse shorter (C6 ceramide) and longer (C24 ceramide) substrates, but to a lesser extent. Low overall ceramidase catalytic activity of ADIPOR2. Substrate binding structure, overview. The substrate amide carbonyl contacts the R278TM5 and Y328TM6 side chains, which are typical carbonyl-polarizing and oxyanion-stabilizing residues in zinc-dependent hydrolases [Vasiliauskaite-Brooks 2017]; NBD-C12-ceramide + H2O -> ? [Airola 2015]
Metals and ions in Homo sapiens: Ca2+ (activates) [Galadari 2006]; Mg2+ (activates slightly) [Galadari 2006]; Mn2+ (activates slightly) [Galadari 2006]; Na+ (activates) [Galadari 2006]; Ca2+ [Mao 2008]; Ca2+ (activates, required by ACER2 for both its in vitro and cellular activities. Cellular ACER2 activity is inhibited by depletion of Ca2+ from Golgi lumen) [Sun 2010]; Mg2+ and Mn2+ have no effect on ceramidase activity in ACER2 microsomes [Sun 2010]; Ca2+ (ACER isoform activities are enhanced by Ca2+) [Canals 2011]; neutral ceramidase is not affected by Ca2+, Mg2+ or Mn2+. No cations are required to activate neutral ceramidase [Canals 2011]; Zn2+ (neutral CDase contains a zinc ion in the active site that functions as a catalytic center) [Ito 2014]; Zn2+ (binding structure analysis) [Coant 2019]; Ca2+ (ACER3 has a catalytic Zn2+ binding site in its core and a Ca2+ binding site physically and functionally connected to the Zn2+, two residues appear to play critical roles in physically linking the Ca2+ and the Zn2+ sites, W20 and E33. E33 carboxylate interacts with the Ca2+ ion and is in close proximity to H81TM2 side chain, while H81TM2 coordinates the Zn2+, Ca2+-binding site within the N-terminus, structure overview. The Ca2+ ion is coordinated by six oxygens from the D19 carboxylate (bidentate), the W20 backbone carbonyl, the E22 backbone carbonyl, the N24 side chain carbonyl, and the E33 carboxylate (monodentate)) [Vasiliauskaite-Brooks 2018]; Zn2+ (dependent on, ACER3 has a catalytic Zn2+ binding site in its core and a Ca2+ binding site physically and functionally connected to the Zn2+. Two residues appear to play critical roles in physically linking the Ca2+ and the Zn2+ sites, W20 and E33. E33 carboxylate interacts with the Ca2+ ion and is in close proximity to H81TM2 side chain, while H81TM2 coordinates the Zn2+. Zn2+ is coordinated by three His residues (H81TM2, H217TM7, and H221TM7) and a water molecule forming hydrogen bonds with S77TM2 and D92TM3. The residues forming this Zn2+ binding site are strictly conserved among the ACER family, and across species from yeast to human) [Vasiliauskaite-Brooks 2018]; Zn2+ (required for catalysis, enzyme-bound) [Vasiliauskaite-Brooks 2017]; Zn2+ (required, binding site structure analysis) [Malinina 2015]; Ca2+ (required) [Airola 2015]; Zn2+ (dependent on) [Airola 2015]
Activators (+) in Homo sapiens: Zn2+ [Romiti 2000]; serum deprivation up-regulates both haCER2 mRNA and activity in recombinant HeLa cells, haCER2mRNA is also up-regulated in some tumors [Xu 2006]; cAMP-responsive element binding protein (CREB is a central regulator os ASAH1 gene transcription) [Lucki 2009]; all-trans retinoic acid (all-trans retinoic acid, ATRA, increases the expression of ACER2 in HeLa cells) [Sun 2009]; radiation [Mahdy 2009]; ceramide-1-phosphate (activates neutral ceramidase) [Canals 2011]; acid ceramidase requires anionic lysosomal lipids and saposin as cofactors for efficient hydrolysis of ceramide in vivo [Canals 2011]; N-(4-hydroxyphenyl)retinamide (increases isoform ACER2 activity and mRNA, but not isoforms ACER1 or ACER3) [Canals 2011]; sphingosine-1-phosphate (activates neutral ceramidase) [Canals 2011]; ACTH/cAMP signaling stimulates the enzyme transcription and activity [Lucki 2012a]; saposin-D a hydrophobic surface surrounding the substrate binding channel appears to be a site of membrane attachment where the enzyme accepts substrates facilitated by the accessory protein, saposin-D [Gebai 2018]; adiponectin (activates the ceramidase activity of adiponectin receptor ADIPOR2 about 20fold. Adiponectin is a hormone, secreted mainly from adipocytes, that stimulates glucose utilization and fatty-acid oxidation) [Vasiliauskaite-Brooks 2017]

References:
[Levade 1995] Levade, T.; Tempesta, M.C.; Moser, H.W.; Fensom, A.H.; Harzer, K.; Moser, A.B.; Salvayre, R. Sulfatide and sphingomyelin loading of living cells as tools for the study of ceramide turnover by lysosomal ceramidase - implications for the diagnosis of Farber disease (1995), Biochem. Mol. Med., 54, 117-125.
[Bernardo 1995] Bernardo, K.; Hurwitz, R.; Zenk, T.; Desnick, R.J.; Ferlinz, K.; Schuchman, E.H.; Sandhoff, K. Purification, characterization, and biosynthesis of human acid ceramidase (1995), J. Biol. Chem., 270, 11098-11102.
[Linke 1999] Linke, T.; Lansmann, S.; Sandhoff, K. Purification of acid ceramidase from human pacenta (1999), Methods Enzymol., 311, 201-207.
[Romiti 2000] Romiti, E.; Vasta, V.; Meacci, E.; Farnararo, M.; Linke, T.; Ferlinz, K.; Sandhoff, K.; Bruni, P. Characterization of sphingomyelinase activity released by thrombin-stimulated platelets (2000), Mol. Cell. Biochem., 205, 75-81.
[He 2003] He, X.; Okino, N.; Dhami, R.; Dagan, A.; Gatt, S.; Schulze, H.; Sandhoff, K.; Schuchman, E.H. Purification and characterization of recombinant, human acid ceramidase. Catalytic reactions and interactions with acid sphingomyelinase (2003), J. Biol. Chem., 278, 32978-32986.
[Hwang 2005] Hwang, Y.H.; Tani, M.; Nakagawa, T.; Okino, N.; Ito, M. Subcellular localization of human neutral ceramidase expressed in HEK293 cells (2005), Biochem. Biophys. Res. Commun., 331, 37-42.
[Galadari 2006] Galadari, S.; Wu, B.X.; Mao, C.; Roddy, P.; El Bawab, S.; Hannun, Y.A. Identification of a novel amidase motif in neutral ceramidase (2006), Biochem. J., 393, 687-695.
[Xu 2006] Xu, R.; Jin, J.; Hu, W.; Sun, W.; Bielawski, J.; Szulc, Z.; Taha, T.; Obeid, L.M.; Mao, C. Golgi alkaline ceramidase regulates cell proliferation and survival by controlling levels of sphingosine and S1P (2006), FASEB J., 20, 1813-1825.
[Elojeimy 2006] Elojeimy, S.; Holman, D.H.; Liu, X.; El-Zawahry, A.; Villani, M.; Cheng, J.C.; Mahdy, A.; Zeidan, Y.; Bielwaska, A.; Hannun, Y.A.; Norris, J.S. New insights on the use of desipramine as an inhibitor for acid ceramidase (2006), FEBS Lett., 580, 4751-4756.
[Chavez 2005] Chavez, J.A.; Holland, W.L.; Baer, J.; Sandhoff, K.; Summers, S.A. Acid ceramidase overexpression prevents the inhibitory effects of saturated fatty acids on insulin signaling (2005), J. Biol. Chem., 280, 20148-20153.
[Monick 2004] Monick, M.M.; Mallampalli, R.K.; Bradford, M.; McCoy, D.; Gross, T.J.; Flaherty, D.M.; Powers, L.S.; Cameron, K.; Kelly, S.; Merrill, A.H.; Hunninghake, G.W. Cooperative prosurvival activity by ERK and Akt in human alveolar macrophages is dependent on high levels of acid ceramidase activity (2004), J. Immunol., 173, 123-135.
[Houben 2006] Houben, E.; Holleran, W.M.; Yaginuma, T.; Mao, C.; Obeid, L.M.; Rogiers, V.; Takagi, Y.; Elias, P.M.; Uchida, Y. Differentiation-associated expression of ceramidase isoforms in cultured keratinocytes and epidermis (2006), J. Lipid Res., 47, 1063-1070.
[Duan 2007b] Duan, R. Sphingomyelinase and ceramidase in the intestinal tract (2007), Eur. J. Lipid Sci. Technol., 109, 987-993.
[Park 2006] Park, J.; Schuchman, E.H. Acid ceramidase and human disease (2006), Biochim. Biophys. Acta, 1758, 2133-2138.
[Ohlsson 2007] Ohlsson, L.; Palmberg, C.; Duan, R.D.; Olsson, M.; Bergman, T.; Nilsson, A. Purification and characterization of human intestinal neutral ceramidase (2007), Biochimie, 89, 950-960.
[Saad 2007] Saad, A.F.; Meacham, W.D.; Bai, A.; Anelli, V.; Elojeimy, S.; Mahdy, A.E.; Turner, L.S.; Cheng, J.; Bielawska, A.; Bielawski, J.; Keane, T.E.; Obeid, L.M.; Hannun, Y.A.; Norris, J.S.; Liu, X. The functional effects of acid ceramidase overexpression in prostate cancer progression and resistance to chemotherapy (2007), Cancer Biol. Ther., 6, 1455-1460.
[Kim 2008] Kim, H.L.; Satta, Y. Population genetic analysis of the N-acylsphingosine amidohydrolase gene associated with mental activity in humans (2008), Genetics, 178, 1505-1515.
[Shtraizent 2008] Shtraizent, N.; Eliyahu, E.; Park, J.H.; He, X.; Shalgi, R.; Schuchman, E.H. Autoproteolytic cleavage and activation of human acid ceramidase (2008), J. Biol. Chem., 283, 11253-11259.
[Sun 2008] Sun, W.; Xu, R.; Hu, W.; Jin, J.; Crellin, H.A.; Bielawski, J.; Szulc, Z.M.; Thiers, B.H.; Obeid, L.M.; Mao, C. Upregulation of the human alkaline ceramidase 1 and acid ceramidase mediates calcium-induced differentiation of epidermal keratinocytes (2008), J. Invest. Dermatol., 128, 389-397.
[Mao 2008] Mao, C.; Obeid, L.M. Ceramidases: regulators of cellular responses mediated by ceramide, sphingosine, and sphingosine-1-phosphate (2008), Biochim. Biophys. Acta, 1781, 424-434.
[Lucki 2009] Lucki, N.; Sewer, M.B. The cAMP-responsive element binding protein (CREB) regulates the expression of acid ceramidase (ASAH1) in H295R human adrenocortical cells (2009), Biochim. Biophys. Acta, 1791, 706-713.
[Sun 2009] Sun, W.; Hu, W.; Xu, R.; Jin, J.; Szulc, Z.M.; Zhang, G.; Galadari, S.H.; Obeid, L.M.; Mao, C. Alkaline ceramidase 2 regulates beta1 integrin maturation and cell adhesion (2009), FASEB J., 23, 656-666.
[Mahdy 2009] Mahdy, A.E.; Cheng, J.C.; Li, J.; Elojeimy, S.; Meacham, W.D.; Turner, L.S.; Bai, A.; Gault, C.R.; McPherson, A.S.; Garcia, N.; Beckham, T.H.; Saad, A.; Bielawska, A.; Bielawski, J.; Hannun, Y.A.; Keane, T.E.; Taha, M.I.; Hammouda, H.M.; Norris, J.S.; Liu, X. Acid ceramidase upregulation in prostate cancer cells confers resistance to radiation: AC inhibition, a potential radiosensitizer (2009), Mol. Ther., 17, 430-438.
[Claus 2009] Claus, R.A.; Dorer, M.J.; Bunck, A.C.; Deigner, H.P. Inhibition of sphingomyelin hydrolysis: targeting the lipid mediator ceramide as a key regulator of cellular fate (2009), Curr. Med. Chem., 16, 1978-2000.
[Liu 2009] Liu, X.; Cheng, J.C.; Turner, L.S.; Elojeimy, S.; Beckham, T.H.; Bielawska, A.; Keane, T.E.; Hannun, Y.A.; Norris, J.S. Acid ceramidase upregulation in prostate cancer: role in tumor development and implications for therapy (2009), Expert Opin. Ther. Targets, 13, 1449-1458.
[Eliyahu 2010] Eliyahu, E.; Shtraizent, N.; Martinuzzi, K.; Barritt, J.; He, X.; Wei, H.; Chaubal, S.; Copperman, A.B.; Schuchman, E.H. Acid ceramidase improves the quality of oocytes and embryos and the outcome of in vitro fertilization (2010), FASEB J., 24, 1229-1238.
[Xu 2010] Xu, R.; Sun, W.; Jin, J.; Obeid, L.M.; Mao, C. Role of alkaline ceramidases in the generation of sphingosine and its phosphate in erythrocytes (2010), FASEB J., 24, 2507-2515.
[Mao 2010] Mao, Z.; Sun, W.; Xu, R.; Novgorodov, S.; Szulc, Z.M.; Bielawski, J.; Obeid, L.M.; Mao, C. Alkaline ceramidase 2 (ACER2) and its product dihydrosphingosine mediate the cytotoxicity of 4-HPR in tumor cells (2010), J. Biol. Chem., 285, 29087-29090.
[Hu 2010] Hu, W.; Xu, R.; Sun, W.; Szulc, Z.M.; Bielawski, J.; Obeid, L.M.; Mao, C. Alkaline ceramidase 3 (ACER3) hydrolyzes unsaturated long-chain ceramides, and its down-regulation inhibits both cell proliferation and apoptosis (2010), J. Biol. Chem., 285, 7964-7976.
[Sun 2010] Sun, W.; Jin, J.; Xu, R.; Hu, W.; Szulc, Z.M.; Bielawski, J.; Obeid, L.M.; Mao, C. Substrate specificity, membrane topology, and activity regulation of human alkaline ceramidase 2 (ACER2) (2010), J. Biol. Chem., 285, 8995-9007.
[O’Neill 2011] O’Neill, S.M.; Houck, K.L.; Yun, J.K.; Fox, T.E.; Kester, M. AP-1 binding transcriptionally regulates human neutral ceramidase (2011), Arch. Biochem. Biophys., 511, 31-39.
[Canals 2011] Canals, D.; Perry, D.M.; Jenkins, R.W.; Hannun, Y.A. Drug targeting of sphingolipid metabolism: sphingomyelinases and ceramidases (2011), Br. J. Pharmacol., 163, 694-712.
[Park 2010] Park, J.; Yoon, S. Ceramide, a crucial functional lipid, and its metabolic regulation by acid ceramidase (2010), Food Sci. Biotechnol., 19, 859-864.
[Beckham 2012] Beckham, T.H.; Lu, P.; Cheng, J.C.; Zhao, D.; Turner, L.S.; Zhang, X.; Hoffman, S.; Armeson, K.E.; Liu, A.; Marrison, T.; Hannun, Y.A.; Liu, X. Acid ceramidase-mediated production of sphingosine 1-phosphate promotes prostate cancer invasion through upregulation of cathepsin B (2012), Int. J. Cancer, 131, 2034-2043.
[Jenkins 2011] Jenkins, R.W.; Clarke, C.J.; Canals, D.; Snider, A.J.; Gault, C.R.; Heffernan-Stroud, L.; Wu, B.X.; Simbari, F.; Roddy, P.; Kitatani, K.; Obeid, L.M.; Hannun, Y.A. Regulation of CC ligand 5/RANTES by acid sphingomyelinase and acid ceramidase (2011), J. Biol. Chem., 286, 13292-13303.
[Draper 2011] Draper, J.M.; Xia, Z.; Smith, R.A.; Zhuang, Y.; Wang, W.; Smith, C.D. Discovery and evaluation of inhibitors of human ceramidase (2011), Mol. Cancer Ther., 10, 2052-2061.
[Lucki 2012a] Lucki, N.C.; Bandyopadhyay, S.; Wang, E.; Merrill, A.H.; Sewer, M.B. Acid ceramidase (ASAH1) is a global regulator of steroidogenic capacity and adrenocortical gene expression (2012), Mol. Endocrinol., 26, 228-243.
[Pizzirani 2015] Pizzirani, D.; Bach, A.; Realini, N.; Armirotti, A.; Mengatto, L.; Bauer, I.; Girotto, S.; Pagliuca, C.; De Vivo, M.; Summa, M.; Ribeiro, A.; Piomelli, D. Benzoxazolone carboxamides: potent and systemically active inhibitors of intracellular acid ceramidase (2015), Angew. Chem. Int. Ed. Engl., 54, 485-489.
[Morad 2013] Morad, S.; Levin, J.; Tan, S.; Fox, T.; Feith, D.; Cabot, M. Novel off-target effect of tamoxifen - inhibition of acid ceramidase activity in cancer cells (2013), Biochim. Biophys. Acta, 1831, 1657-1664.
[Ito 2014] Ito, M.; Okino, N.; Tani, M. New insight into the structure, reaction mechanism, and biological functions of neutral ceramidase (2014), Biochim. Biophys. Acta, 1841, 682-691.
[Bhabak 2012a] Bhabak, K.; Proksch, D.; Redmer, S.; Arenz, C. Novel fluorescent ceramide derivatives for probing ceramidase substrate specificity (2012), Bioorg. Med. Chem., 20, 6154-6161.
[Bhabak 2012b] Bhabak, K.; Arenz, C. Novel amide- and sulfonamide-based aromatic ethanolamines: Effects of various substituents on the inhibition of acid and neutral ceramidases (2012), Bioorg. Med. Chem., 20, 6162-6170.
[Bhabak 2013a] Bhabak, K.P.; Kleuser, B.; Huwiler, A.; Arenz, C. Effective inhibition of acid and neutral ceramidases by novel B-13 and LCL-464 analogues (2013), Bioorg. Med. Chem., 21, 874-882.
[Bhabak 2013b] Bhabak, K.P.; Hauser, A.; Redmer, S.; Banhart, S.; Heuer, D.; Arenz, C. Development of a novel FRET probe for the real-time determination of ceramidase activity (2013), ChemBioChem, 14, 1049-1052.
[Cheng 2013] Cheng, J.; Bai, A.; Beckham, T.; Tucker Marrison, S.; Yount, C.; Young, K.; Lu, P.; Bartlett, A.; Wu, B.; Keane, B.; Armeson, K.; Marshall, D.; Keane, T.; Smith, M.; Ellen Jones, E.; Drake Jr., R.; Bielawska, A.; Norris, J.; Liu, X. Radiation-induced acid ceramidase confers prostate cancer resistance and tumor relapse (2013), J. Clin. Invest., 123, 4344-4358.
[Camacho 2013] Camacho, L.; Meca-Cortes, O.; Abad, J.L.; Garcia, S.; Rubio, N.; Diaz, A.; Celia-Terrassa, T.; Cingolani, F.; Bermudo, R.; Fernandez, P.L.; Blanco, J.; Delgado, A.; Casas, J.; Fabrias, G.; Thomson, T.M. Acid ceramidase as a therapeutic target in metastatic prostate cancer (2013), J. Lipid Res., 54, 1207-1220.
[Lucki 2012b] Lucki, N.C.; Li, D.; Bandyopadhyay, S.; Wang, E.; Merrill, A.H.; Sewer, M.B. Acid ceramidase (ASAH1) represses steroidogenic factor 1-dependent gene transcription in H295R human adrenocortical cells by binding to the receptor (2012), Mol. Cell. Biol., 32, 4419-4431.
[Alves 2013] Alves, M.; Trionnaire, E.; Ribeiro, I.; Carpentier, S.; Harzer, K.; Levade, T.; Ribeiro, M. Molecular basis of acid ceramidase deficiency in a neonatal form of Farber disease: identification of the first large deletion in ASAH1 gene (2013), Mol. Genet. Metab., 109, 276-281.
[Beckham 2013] Beckham, T.H.; Cheng, J.C.; Lu, P.; Marrison, S.T.; Norris, J.S.; Liu, X. Acid ceramidase promotes nuclear export of PTEN through sphingosine 1-phosphate mediated Akt signaling (2013), PLoS ONE, 8, e76593.
[Realini 2013] Realini, N.; Solorzano, C.; Pagliuca, C.; Pizzirani, D.; Armirotti, A.; Luciani, R.; Costi, M.P.; Bandiera, T.; Piomelli, D. Discovery of highly potent acid ceramidase inhibitors with in vitro tumor chemosensitizing activity (2013), Sci. Rep., 3, 1035.
[Coant 2019] Coant, N.; Hannun, Y.A. Neutral ceramidase advances in mechanisms, cell regulation, and roles in cancer (2019), Adv. Biol. Regul., 71, 141-146 .
[Azuma 2018] Azuma, M.M.; Balani, P.; Boisvert, H.; Gil, M.; Egashira, K.; Yamaguchi, T.; Hasturk, H.; Duncan, M.; Kawai, T.; Movila, A. Endogenous acid ceramidase protects epithelial cells from Porphyromonas gingivalis-induced inflammation in vitro (2018), Biochem. Biophys. Res. Commun., 495, 2383-2389 .
[Bai 2018] Bai, A.; Bielawska, A.; Rahmaniyan, M.; Kraveka, J.M.; Bielawski, J.; Hannun, Y.A. Dose dependent actions of LCL521 on acid ceramidase and key sphingolipid metabolites (2018), Bioorg. Med. Chem., 26, 6067-6075 .
[Baduva 2019] Baduva, K.; Buechter, L.; Kreyenkamp, K.; Westphal, L.; Wilker, B.; Kohnen, M.; Schuchman, E.H.; Edwards, M.J.; Becker, K.A.; Gulbins, E.; Carpinteiro, A. Signalling effects induced by acid ceramidase in human epithelial or leukemic cell lines (2019), Cell. Physiol. Biochem., 52, 1092-1102 .
[Ferraz 2016] Ferraz, M.J.; Marques, A.R.; Appelman, M.D.; Verhoek, M.; Strijland, A.; Mirzaian, M.; Scheij, S.; Ouairy, C.M.; Lahav, D.; Wisse, P.; Overkleeft, H.S.; Boot, R.G.; Aerts, J.M. Lysosomal glycosphingolipid catabolism by acid ceramidase formation of glycosphingoid bases during deficiency of glycosidases (2016), FEBS Lett., 590, 716-725 .
[Ordonez 2019] Ordonez, Y.F.; Abad, J.L.; Aseeri, M.; Casas, J.; Garcia, V.; Casasampere, M.; Schuchman, E.H.; Levade, T.; Delgado, A.; Triola, G.; Fabrias, G. Activity-based imaging of acid ceramidase in living cells (2019), J. Am. Chem. Soc., 141, 7736-7742 .
[Sakamoto 2018] Sakamoto, W.; Coant, N.; Canals, D.; Obeid, L.M.; Hannun, Y.A. Functions of neutral ceramidase in the Golgi apparatus (2018), J. Lipid Res., 59, 2116-2125 .
[Tan 2019] Tan, S.F.; Dunton, W.; Liu, X.; Fox, T.E.; Morad, S.A.F.; Desai, D.; Doi, K.; Conaway, M.R.; Amin, S.; Claxton, D.F.; Wang, H.G.; Kester, M.; Cabot, M.C.; Feith, D.J.; Loughran, T.P. Acid ceramidase promotes drug resistance in acute myeloid leukemia through NF-kappaB-dependent P-glycoprotein upregulation (2019), J. Lipid Res., 60, 1078-1086 .
[Gebai 2018] Gebai, A.; Gorelik, A.; Li, Z.; Illes, K.; Nagar, B. Structural basis for the activation of acid ceramidase (2018), Nat. Commun., 9, 1621 .
[Vasiliauskaite-Brooks 2018] Vasiliauskaite-Brooks, I.; Healey, R.D.; Rochaix, P.; Saint-Paul, J.; Sounier, R.; Grison, C.; Waltrich-Augusto, T.; Fortier, M.; Hoh, F.; Saied, E.M.; Arenz, C.; Basu, S.; Leyrat, C.; Granier, S. Structure of a human intramembrane ceramidase explains enzymatic dysfunction found in leukodystrophy (2018), Nat. Commun., 9, 5437 .
[Vasiliauskaite-Brooks 2017] Vasiliauskaite-Brooks, I.; Sounier, R.; Rochaix, P.; Bellot, G.; Fortier, M.; Hoh, F.; De Colibus, L.; Bechara, C.; Saied, E.M.; Arenz, C.; Leyrat, C.; Granier, S. Structural insights into adiponectin receptors suggest ceramidase activity (2017), Nature, 544, 120-123 .
[Leclerc 2019] Leclerc, J.; Garandeau, D.; Pandiani, C.; Gaudel, C.; Bille, K.; Nottet, N.; Garcia, V.; Colosetti, P.; Pagnotta, S.; Bahadoran, P.; Tondeur, G.; Mograbi, B.; Dalle, S.; Caramel, J.; Levade, T.; Ballotti, R.; Andrieu-Abadie, N.; Bertolotto, C. Lysosomal acid ceramidase ASAH1 controls the transition between invasive and proliferative phenotype in melanoma cells (2019), Oncogene, 38, 1282-1295 .
[Doan 2017] Doan, N.B.; Nguyen, H.S.; Al-Gizawiy, M.M.; Mueller, W.M.; Sabbadini, R.A.; Rand, S.D.; Connelly, J.M.; Chitambar, C.R.; Schmainda, K.M.; Mirza, S.P. Acid ceramidase confers radioresistance to glioblastoma cells (2017), Oncol. Rep., 38, 1932-1940 .
[Malinina 2015] Malinina, L.; Brown, R.E. Catalytic mechanism of eukaryotic neutral ceramidase (2015), Structure, 23, 1371-1372 .
[Airola 2015] Airola, M.V.; Allen, W.J.; Pulkoski-Gross, M.J.; Obeid, L.M.; Rizzo, R.C.; Hannun, Y.A. Structural basis for ceramide recognition and hydrolysis by human neutral ceramidase (2015), Structure, 23, 1482-1491 .